# Orphenadrine citrate, aspirin and caffeine
KEGG drug D11849
Also called: Norgesic forte (TN)

## Properties
  Component: Orphenadrine citrate, Aspirin, Caffeine

## Efficacy
  Analgesic, Skeletal muscle relaxant

## Classification
  USP drug classification > Skeletal Muscle Relaxants > Aspirin/ Caffeine/ Orphenadrine Citrate

## Comment
  Product: D11849<US>

## Cross-references
  CAS: 88566-80-7
  PubChem: 433774524
